Caption: Signaling of food intake in the brain. The signaling pathway activated by a conventional diet is shown on the right (green), whereas the signaling induced by a palatable diet is shown on the left (red). H: hypothalamus; NAc: nucleus accumbens; BS: brain stem. EO: endogenous opioids; DA: dopamine; 5-HT: serotonin.
Paper: The Influence of Palatable Diets in Reward System Activation: A Mini Review. Isabel Cristina de Macedo, et al. Adv Pharmacol Sci. 2016;2016:7238679. PMC4818794, F2
Pathway figure: Signaling of food intake in the brain
